Organism: Escherichia coli K-12 MG1655
General function: bacterial-type flagellum-dependent cell motility

Gene Ontology:
Function: bacterial-type flagellum basal body, rod; bacterial-type flagellum-dependent cell motility

Protein: Flagellar basal-body rod protein FlgC (flgC, b1074, UniProt P0ABX2)